Organism: Homo sapiens

Regulation collected from pathway and interaction resources:
- TPH1 (Tryptophan 5-hydroxylase 1) activates [this gene product] [CellTalkDB, Fantom5, HPMR, Wang, iTALK; PMID 32196115, 10953292]
- S100A10 (Protein S100-A10) acts on [this gene product] [Cellinker; PMID 19211900]
- SLC18A1+TPH1 complex acts on [this gene product] [CellChatDB, CellPhoneDB; PMID 23328530]
- SLC18A1+TPH2 complex acts on [this gene product] [CellChatDB, CellPhoneDB; PMID 23328530]
- SLC18A2+TPH1 complex acts on [this gene product] [CellChatDB, CellPhoneDB; PMID 23328530]
- SLC18A2+TPH2 complex acts on [this gene product] [CellChatDB, CellPhoneDB; PMID 23328530]
- SLC6A4+TPH1 complex acts on [this gene product] [CellChatDB, CellPhoneDB; PMID 23328530]
- SLC6A4+TPH2 complex acts on [this gene product] [CellChatDB, CellPhoneDB; PMID 23328530]
- Signalling regulators without a cited paper, each acts on [this gene product]: DDC [CellChatDB, CellPhoneDB]
- AR (Androgen receptor) regulates transcription of [this gene product] [HTRIdb; PMID 20610535]
- hsa-miR-96 targets the mRNA of [this gene product] [miRecords; PMID 18283276]
- 5202 acts on [this gene product] [Guide2Pharma; PMID 1565658, 8863519]
- 1150 acts on [this gene product] [Guide2Pharma; PMID 1565658]
- 7048566 acts on [this gene product] [Guide2Pharma; PMID 9774213]
- Binding partners, no direction known: [this gene product] [HINT, HPRD; PMID 11854302]; MDFI [HINT, IntAct; PMID 25910212, 24722188, 25416956]

Intercellular roles and location: adhesion, cell adhesion, cell surface, extracellular, intracellular, plasma membrane, plasma membrane transmembrane, receptor, transmembrane

Target: HTR1B
Identifier: P28222
Protein name: 5-hydroxytryptamine receptor 1B